A biosynthetic gene cluster
Organism: Planomonospora sp. ID107089 (NCBI taxon 2028102)
Biosynthetic class: ribosomal, unmodified (precursor peptide bytA, core YFH; other crosslink between residues 1 and 3)
Locus: MW201789.1, positions 1-1504. Evidence linking the locus to the compound: Homology-based prediction; Correlation of genomic and metabolomic data
Annotation: completeness complete, quality questionable.

Genes, in cluster order
- bytA (QRM13815.1; 5 aa, + strand): Precursor peptide-encoding gene
- bytO (QRM13816.1; 378 aa, + strand): Cytochrome P450. predicted role: biosynthetic, additional; domains p450

References: PMID 33321099, doi:10.1016/j.chembiol.2020.11.009

This cluster makes biarylitide YFH (MIBiG BGC0002099).

Compounds
- biarylitide YFH: C26H27N5O6, 505.5200 Da; SMILES OC(C(CC1=CN=C2N1)NC(C(CC3=CC=CC=C3)NC(C(CC4=CC=C(O)C2=C4)NC(C)=O)=O)=O)=O; structure evidence: NMR; Mass spectrometry; database ids npatlas:NPA033236